Pentose and glucuronate interconversions in Geobacillus icigianus
Subsystem of Kulyashov2020 - Genome-Scale Metabolic Model for Geobacillus icigianus (BioModels BIOMD0000001091), a genome-scale metabolic model of Geobacillus icigianus. It holds 10 reactions and 20 genes.
The model assigns no subsystems; reactions are grouped by the KEGG pathway of their KEGG reaction, so a group may be only a fragment of its pathway.

1. ATP:D-ribulose 5-phosphotransferase, EC 2.7.1.16, 2.7.1.47
   ATP + D-Ribulose <-> ADP + H+ + D-Ribulose5-phosphate  (cytosol)
   Genes: KFX36736.1 and EP10_00425
   Rhea 17604; KEGG R01526; MetaNetX MNXR103432

2. D-Ribulose-5-phosphate 3-epimerase, EC 5.1.3.1
   D-Ribulose5-phosphate <-> D-Xylulose5-phosphate  (cytosol)
   Genes: EP10_16745 and KFX31073.1
   Rhea 13680; KEGG R01529; MetaNetX MNXR104083

3. D-xylose aldose-ketose-isomerase, EC 5.3.1.5
   Xylose -> D-Lyxulose  (cytosol)
   Genes: KFX35466.1 or (EP10_04485 and KFX35379.1)
   Rhea 22819; KEGG R01432; MetaNetX MNXR141878, MNXR132633

4. UTP:alpha-D-glucose-1-phosphate uridylyltransferase, EC 2.7.7.9
   Glucose-1-phosphate + UTP <-> PPi + UDP-glucose  (cytosol)
   Genes: EP10_02970 and EP10_02200 and KFX35772.1 and KFX36062.1
   Rhea 19892; KEGG R00289; MetaNetX MNXR100022, MNXR140068

5. UDP-glucose:NAD+ 6-oxidoreductase, EC 1.1.1.22
   H2O + 2 NAD + UDP-glucose <-> 3 H+ + 2 NADH + UDPglucuronate  (cytosol)
   Genes: KFX36045.1 and EP10_02105 and KFX32629.1
   Rhea 23599, 23597; KEGG R00286; MetaNetX MNXR105063

6. D-Galacturonate aldose-ketose-isomerase, EC 5.3.1.12
   D-Galacturonate <-> D-Tagaturonate  (cytosol)
   Genes: KFX32318.1
   Rhea 27705; KEGG R01983; MetaNetX MNXR100469, MNXR115902

7. 2,5-dioxopentanoate:NADP+ 5-oxidoreductase, EC 1.2.1.26, 1.2.1.3
   2,5-Dioxopentanoate + H2O + NADP -> 2-Oxoglutarate + 2 H+ + NADPH  (cytosol)
   Genes: EP10_16010
   Rhea 11297, 11299; KEGG R00264; MetaNetX MNXR106443

8. L-Arabitol:NADP+ 1-oxidoreductase, EC 1.1.1.21
   L-Lyxitol + NADP <-> L-Arabinose + H+ + NADPH  (cytosol)
   Genes: EP10_04430
   Rhea 25232, 25228; KEGG R01759; MetaNetX MNXR140856, MNXR107158

9. L-Arabinose aldose-ketose-isomerase, EC 5.3.1.4
   L-Arabinose -> L-Ribulose  (cytosol)
   Genes: EP10_16390 and EP10_01080 and KFX36616.1
   Rhea 14824; KEGG R01761; MetaNetX MNXR140013, MNXR107160

10. D-glucuronate aldose-ketose-isomerase, EC 5.3.1.12
   Glucuronate <-> D-Fructuronate  (cytosol)
   Genes: KFX32318.1
   KEGG R01482; MetaNetX MNXR115923, MNXR100468